IQCJ (Homo sapiens): relations recorded in Comparative Toxicogenomics Database

IQCJ is affected by benzo[a]pyrene [PMID 27901495, 30157460]; benzo[e]pyrene [PMID 30157460]; methapyrilene [PMID 30157460].